Possible Homo sapiens genes, matched automatically to the figure's text: DKK1, APC, SMAD2, SMAD3, CTNNB1, SMAD4, LRP6, LRP5

Caption: TGF-β1 effects on the balance between the canonical WNT/β-catenin pathway and PPARγ. WNT activation inhibits the β-catenin destruction complex, which results in the β-catenin accumulation in the cytosol and then its translocation to the nucleus for activating WNT target genes. Following WNT stimulation, TAZ inhibits the phosphorylation of DSH and dissociates it from the β-catenin destruction complex. The destruction complex is inhibited because YAP and TAZ dissociate from the complex. Following TGF-β stimulation, AXIN promotes the tail-phosphorylation of Smad2/3. The activated Smad2/3-Smad4 complex associates with TAZ and YAP and then translocates to the nucleus for activation of Smad targets. TGF-β1 induces Smad2/3 and PI3K/AKT pathway activation. PPARγ inhibits β-catenin/TCF-LEF-induced activation of the WNT target genes. TGF-β also enhances WNT signaling through inhibition of DKK1. PPARγ actives DKK1 and inactivates PI3K/AKT. APC adenomatous polyposis, DKK1 Dickkopf-1, DSH disheveled, FZD frizzled, GSK-3β glycogen synthase kinase-3β, LRP5/6 protein 5/6 connected to the low-density lipoprotein receptor, PPARγ peroxisome proliferator-activated receptor gamma, TCF/LEF T cell factor/lymphoid enhancer factor, TGF transforming growth factor
Paper: TGF-β in fibrosis by acting as a conductor for contractile properties of myofibroblasts. Alexandre Vallée, et al. Cell Biosci. 2019;9:98. PMC6902440, Fig. 2
Pathway figure: TGFB1 effects on the balance between the canonical WNT/Beta-catenin pathway and PPARG
